androgen biosynthesis

Organisms with evidence: Homo sapiens
Source: MetaCyc

Reactions in order:
1. pregnenolone + a reduced [NADPH-hemoprotein reductase] + oxygen => 17-α-hydroxypregnenolone + an oxidized [NADPH-hemoprotein reductase] + H2O (EC 1.14.14.19; RXN66-340)
   enzyme: pregnenolone 17-α-hydroxylase [Homo sapiens], encoded by CYP17A1 (P05093); located in membrane, endoplasmic reticulum
2. 17-α-hydroxypregnenolone + a reduced [NADPH-hemoprotein reductase] + oxygen => 3-β-hydroxyandrost-5-en-17-one + acetate + an oxidized [NADPH-hemoprotein reductase] + H2O + H+ (EC 1.14.14.32; RXN66-341)
   enzyme: 17-α-hydroxypregnenolone 17,20-lyase [Homo sapiens], encoded by CYP17A1 (P05093); located in membrane, endoplasmic reticulum
3. 3-β-hydroxyandrost-5-en-17-one + NAD+ <=> 5-androstene-3,17-dione + NADH + H+ (EC 1.1.1.145; RXN66-342)
   enzyme: DHA dehydrogenase [Homo sapiens], encoded by HSD3B1 (P14060); located in endoplasmic reticulum, membrane, mitochondrion
   enzyme: DHA dehydrogenase [Homo sapiens], encoded by HSD3B2 (P26439); located in membrane, endoplasmic reticulum, mitochondrion
   enzyme: dehydroepiandrosterone dehydrogenase [Mycobacterium tuberculosis], encoded by hsdD (Rv1106c); inhibited by trilostane (competitive); located in cytosol
4. 5-androstene-3,17-dione => androst-4-ene-3,17-dione (EC 5.3.3.1; RXN66-362)
   enzyme: 5-androstene-3,17-dione isomerase [Mycobacterium tuberculosis], encoded by hsdD (Rv1106c); located in cytosol
   enzyme: androstenedione isomerase [Homo sapiens], encoded by HSD3B2 (P26439); located in membrane, endoplasmic reticulum, mitochondrion
   enzyme: androstenedione isomerase [Homo sapiens], encoded by HSD3B1 (P14060); located in endoplasmic reticulum, membrane, mitochondrion
5. androst-4-ene-3,17-dione + NADPH + H+ => testosterone + NADP+ (EC 1.1.1.64; 1.1.1.64-RXN)
   enzyme: androstenedione reductase [Homo sapiens], encoded by HSD17B3 (P37058)
   enzyme: Aldo-keto reductase family 1 member C3 [Homo sapiens], encoded by AKR1C3 (P42330)
6. testosterone + H+ + NADPH => 17-β-hydroxy-5-α-androstan-3-one + NADP+ (EC 1.3.1.22; RXN66-343)
   enzyme: testosterone 5α-reductase [Homo sapiens], encoded by SRD5A2 (P31213), SRD5A1 (P18405); located in membrane

Genes (8): CYP17A1, HSD3B1, HSD3B2, hsdD, HSD17B3, AKR1C3, SRD5A2, SRD5A1

Identifier: PWY66-378
Synonyms: testosterone biosynthesis
Pathway class: Hormone, Neurotransmitter, and Signaling Molecule Biosynthesis
Part of: superpathway of steroid hormone biosynthesis
Expected taxonomic range: Vertebrata
References: PMID 8075637, 17386955, 2770297

Summary:
This pathway describes the conversion of the inactive C21 steroid hormone precursor pregnenolone to the androgens: androstenedione, testosterone and 17β-hydroxy-5α-androstan-3-one. Androstenedione and testosterone are the inputs to estradiol biosynthesis I (via estrone). 17β-hydroxy-5α-androstan-3-one can not be converted to estrogens, so is the only committed androgen, and is also the most potent activator of the androgen nuclear hormone receptor.

Androgens are synthesized in testes, ovaries, placenta and other tissues and are required for normal sexual development in males and females. Mutations in all of the genes in this pathway result in varying degrees of sexual and genital malformation.
